Nitrogen Metabolism in Shigella flexneri 2002017
Subsystem of iSFxv_1172, a genome-scale metabolic model of Shigella flexneri 2002017. It holds 8 reactions and 13 genes.

1. Nitrate reductase (Ubiquinol-8) (NO3R1bpp)
   Nitrate [periplasm] + Ubiquinol-8 [cytosol] → H2O [periplasm] + Nitrite [periplasm] + Ubiquinone-8 [cytosol]
   Genes: (napB [SFxv_2521] and napA [SFxv_2524]) and napC [SFxv_2520] and napG [SFxv_2523] and napH [SFxv_2522]

2. Nitrite Reductase (Ubiquinole-8, periplasm) (NTRIR3pp)
   2 H+ [periplasm] + Nitrite [periplasm] + 3 Ubiquinol-8 [cytosol] → 2 H2O [periplasm] + Ammonium [periplasm] + 3 Ubiquinone-8 [cytosol]
   Genes: nrfA [SFxv_4507] and nrfB [SFxv_4508] and nrfC [SFxv_4509] and nrfD [SFxv_4510]

3. Nitrite Reductase (Menaquinole-8, periplasm) (NTRIR4pp)
   2 H+ [periplasm] + 3 Menaquinol 8 [cytosol] + Nitrite [periplasm] → 2 H2O [periplasm] + 3 Menaquinone 8 [cytosol] + Ammonium [periplasm]
   Genes: nrfA [SFxv_4507] and nrfB [SFxv_4508] and nrfC [SFxv_4509] and nrfD [SFxv_4510]

4. Nitrate reductase (Menaquinol-8) (periplasm) (NO3R2bpp), EC 1.7.99.4
   Menaquinol 8 [cytosol] + Nitrate [periplasm] → H2O [periplasm] + Menaquinone 8 [cytosol] + Nitrite [periplasm]
   Genes: (napB [SFxv_2521] and napA [SFxv_2524]) and napC [SFxv_2520]

5. Nitric oxide dioxygenase (NODOx), EC 1.14.12.17
   NADH + 2 Nitric oxide + 2 O2 → H+ + NAD+ + 2 Nitrate  (cytosol)
   Genes: hmp [SFxv_2855]

6. NADH:flavorubredoxin oxidoreductase (NHFRBO), EC 1.7.1.14
   H+ + NADH + 2 Nitric oxide → H2O + Nitrous oxide + NAD+  (cytosol)
   Genes: norV [SFxv_2997] and norW [SFxv_2998]

7. Nitric oxide dioxygenase (NODOy), EC 1.14.12.17
   NADPH + 2 Nitric oxide + 2 O2 → H+ + NADP+ + 2 Nitrate  (cytosol)
   Genes: hmp [SFxv_2855]

8. Ureidoglycolate hydrolase (UGLYCH), EC 3.5.3.19, 3.5.1.116
   H2O + 2 H+ + (-)-Ureidoglycolate → CO2 + Glyoxylate + 2 Ammonium  (cytosol)
   Genes: allA [SFxv_0490]

Genes: napB, napA, napC, napG, napH, hmp, norV, norW, nrfA, nrfB, nrfC, nrfD, allA